Organism: Aeromonas salmonicida subsp. salmonicida A449
Source: RegPrecise 3
Regulator type: Transcription factor
Regulation mode: activator (repressor)
Size: 6 genes in 4 operons
Method: comparative genomics reconstruction; positions are relative to the first gene's start codon

Regulated operons:
- phhA-phhB. Site: TTGTCACAAATTGTTTACAA at -136 (score 5.4). Genes: phhA (ASA_2420): Phenylalanine-4-hydroxylase (EC 1.14.16.1); phhB (ASA_2419): Pterin-4-alpha-carbinolamine dehydratase (EC 4.2.1.96).
- aroF-tyrA. Sites: ATGTAACTATATATTTACGA at -239 (score 5.4); GTGTAAATAAATGAATACAC at -60 (score 5.4). Genes: aroF (ASA_2704): 2-keto-3-deoxy-D-arabino-heptulosonate-7-phosphate synthase I alpha (EC 2.5.1.54) # AroA I alpha; tyrA (ASA_2703): Chorismate mutase I (EC 5.4.99.5) / Cyclohexadienyl dehydrogenase (EC 1.3.1.12)(EC 1.3.1.43) # AroHI/TyrAc, NAD-specific.
- hpd. Sites: ATGTCACAATCTATTTACAT at -201 (score 5.3); ATGAAACAAGTTGTTAACAA at -112 (score 4.4). Genes: hpd (ASA_2519): 4-hydroxyphenylpyruvate dioxygenase (EC 1.13.11.27).
- aroG. Site: ATGTAATTTTCTATTTACAC at -82 (score 5.7). Genes: aroG (ASA_1860): 2-keto-3-deoxy-D-arabino-heptulosonate-7-phosphate synthase (EC 2.5.1.54).

Regulon: TyrR regulon
Biological process: Aromatic amino acid metabolism
Effector: Tyrosine; Phenylalanine
Regulator family: TyrR
Regulator locus tag: ASA_2418
Regulog: TyrR - Psychromonadaceae/Aeromonadales
